OR4K15 (Homo sapiens): relations recorded in Comparative Toxicogenomics Database
Gene-to-gene relations here were derived automatically, often by joining two papers through a shared chemical. They need not mean that one gene acts on the other.

OR4K15 is affected by CGP 52608 [PMID 28238834]; aflatoxin B1 [PMID 27153756]; zoledronic acid [PMID 24714768].
OR4K15 is in a complex with RORA.